mlh1 (ZFIN:ZDB-GENE-040426-1600)
Organism: Danio rerio
Type: Gene Ontology causal activity model

Annotated activities:
- mlh1 acts causally upstream of or within meiotic metaphase I homologous chromosome alignment [mutant phenotype: PMID 17237513]
- mlh1 acts causally upstream of or within chromosome segregation [mutant phenotype: PMID 17237513]
- mlh1 acts causally upstream of or within chiasma assembly [mutant phenotype: PMID 17237513]
- mlh1 acts causally upstream of or within spermatogenesis [mutant phenotype: PMID 17237513]
- mlh1 acts causally upstream of or within male meiosis I [mutant phenotype: PMID 17237513]